SNORD87 (Homo sapiens): relations recorded in Comparative Toxicogenomics Database

SNORD87 is affected by Resveratrol [PMID 26667767]; aflatoxin B1 [PMID 27153756]; alpha phellandrene [PMID 25075043]; benzo[a]pyrene [PMID 27901495]; cisplatin [PMID 27392435]; lipopolysaccharide [PMID 26667767].